Pathway figure: Crosstalk and Interplay between the Ubiquitin-Proteasome System and Autophagy
Paper: Crosstalk and Interplay between the Ubiquitin-Proteasome System and Autophagy. Chang Hoon Ji, et al. Mol Cells. 2017 Jul 31;40(7):441-449. PMC5547213, F1
Possible Homo sapiens genes, matched automatically to the figure's text: ATG7, ATF4, ATF6, DAPK1, AMBRA1, ATG13, ULK1

Caption: The inhibition of the UPS results in the compensatory activation of autophagy. Proteasomal inhibition in the ER impairs ERAD and causes ER stress and the UPR. PERK and IRE1α subsequently activate downstream pathways toward autophagy. The PERK- eIF2α circuit accelerates the synthesis of the transcription factors ATF4 and CHOP, leading to the expression of ATG genes. Activated IRE1 recruits TRAF2, leading to the phosphorylation of JNK and the expression of autophagic core genes. In parallel, ATF6 is cleaved in the Golgi and translocates to the nucleus, where it induces the expression of DAPK1 and its phosphorylation of beclin-1 for autophagosome biogenesis. In addition, accumulated p53 upon proteasomal inhibition translocates to the nucleus and acts as a transcription factor for autophagy housekeeping genes such as DRAM. Alternatively, increased p53 levels may activate AMPK-dependent autophagy by inhibiting the mTOR pathway.
